Simvastatin (part 3 of 3)
Rattus norvegicus, Comparative Toxicogenomics Database, MeSH D019821

- Simvastatin inhibits the reaction [AGT protein modified form results in increased apoptotic process], in Myocytes, Cardiac, Cells, Cultured (PMID 19298698)
- Simvastatin inhibits the reaction [Hydrogen Peroxide results in increased apoptotic process], in Myocytes, Cardiac, Cells, Cultured (PMID 15380679)
- Simvastatin results in decreased apoptotic process, in Heart Ventricles (PMID 15380679)
- Simvastatin results in decreased apoptotic process, in Brain (PMID 18826357)
- Simvastatin results in decreased apoptotic process, in Lung (PMID 20452610)
- Simvastatin results in decreased apoptotic process, in Mesenchymal Stem Cells (PMID 20846454)
- Simvastatin results in decreased apoptotic process, in Neurons, Cells, Cultured (PMID 19741129)
- Simvastatin results in increased apoptotic process, in Myocytes, Cardiac, Cells, Cultured (PMID 11868908)
- Simvastatin results in increased apoptotic process, in Muscle, Smooth, Vascular, Cell Line (PMID 14527821)
- Simvastatin results in increased apoptotic process, in Lung, Arterioles, Endothelial Cells (PMID 16698853)
- Simvastatin results in increased apoptotic process, in Neuroglia, Cell Line, Tumor (PMID 15488325)
- Simvastatin results in increased apoptotic process, in Myocytes, Cardiac, Cell Line (PMID 25300705)
- Verapamil inhibits the reaction [Simvastatin results in increased apoptotic process], in Muscle, Smooth, Vascular, Cell Line (PMID 14527821)
- Simvastatin results in decreased ATP biosynthetic process, in Myocytes, Cardiac, Cell Line (PMID 25300705)
- Simvastatin promotes the reaction [[Dietary Fats affects bile acid metabolic process] which results in increased abundance of Chenodeoxycholic Acid], in Serum (PMID 33383043)
- Simvastatin results in increased calcium-mediated signaling, in Muscle, Smooth, Vascular, Cell Line (PMID 14527821)
- Verapamil inhibits the reaction [Simvastatin results in increased calcium-mediated signaling], in Muscle, Smooth, Vascular, Cell Line (PMID 14527821)
- Mevalonic Acid inhibits the reaction [Simvastatin results in decreased cell cycle], in Neuroglia, Cell Line, Tumor (PMID 7834630)
- Simvastatin results in decreased cell cycle, in Muscle, Smooth, Vascular, Cell Line (PMID 18804536)
- Simvastatin results in decreased cell cycle, in Neuroglia, Cell Line, Tumor (PMID 7834630)
- Mevalonic Acid inhibits the reaction [Simvastatin promotes the reaction [Carmustine results in increased cell death]], in Neuroglia, Cell Line, Tumor (PMID 7834630)
- Simvastatin promotes the reaction [Carmustine results in increased cell death], in Neuroglia, Cell Line, Tumor (PMID 7834630)
- Simvastatin results in decreased cell death, in Brain, Neurons (PMID 20433776)
- Simvastatin results in increased cell death, in Muscle, Skeletal, Cells, Cultured (PMID 8611662)
- Simvastatin results in decreased cell differentiation, in Muscle, Skeletal, Cells, Cultured (PMID 8611662)
- Simvastatin results in increased cell differentiation, in Bone Marrow Cells, Stromal Cells, Endothelial Cells, Cells, Cultured (PMID 19109527)
- CLCN3 protein inhibits the reaction [Simvastatin inhibits the reaction [EDN1 protein results in increased cell population proliferation]], in Basilar Artery, Muscle, Smooth, Vascular, Myocytes, Smooth Muscle, Cells, Cultured (PMID 20644009)
- farnesyl pyrophosphate inhibits the reaction [Simvastatin inhibits the reaction [EDN1 protein results in increased cell population proliferation]], in Basilar Artery, Muscle, Smooth, Vascular, Myocytes, Smooth Muscle, Cells, Cultured (PMID 20644009)
- geranylgeranyl pyrophosphate inhibits the reaction [Simvastatin inhibits the reaction [EDN1 protein results in increased cell population proliferation]], in Basilar Artery, Muscle, Smooth, Vascular, Myocytes, Smooth Muscle, Cells, Cultured (PMID 20644009)
- Mevalonic Acid inhibits the reaction [Simvastatin inhibits the reaction [EDN1 protein results in increased cell population proliferation]], in Basilar Artery, Muscle, Smooth, Vascular, Myocytes, Smooth Muscle, Cells, Cultured (PMID 20644009)
- Mevalonic Acid inhibits the reaction [Simvastatin results in decreased cell population proliferation], in Neuroglia, Cell Line, Tumor (PMID 7834630)
- Resveratrol promotes the reaction [Simvastatin results in decreased cell population proliferation], in Theca Cells, Cells, Cultured (PMID 24524197)
- Simvastatin inhibits the reaction [EDN1 protein results in increased cell population proliferation], in Basilar Artery, Muscle, Smooth, Vascular, Myocytes, Smooth Muscle, Cells, Cultured (PMID 20644009)
- Simvastatin inhibits the reaction [Glucose results in increased cell population proliferation], in Muscle, Smooth, Vascular, Cell Line (PMID 18804536)
- Simvastatin results in decreased cell population proliferation, in Neuroglia, Cell Line, Tumor (PMID 15488325, 7834630)
- Simvastatin results in decreased cell population proliferation, in Mesangial Cells (PMID 10412745, 9808088)
- Simvastatin results in decreased cell population proliferation, in Theca Cells, Cells, Cultured (PMID 24524197)
- Simvastatin inhibits the reaction [[Dietary Fats co-treated with Cholesterol, Dietary] results in increased cholesterol biosynthetic process], in Serum (PMID 28734741)
- Simvastatin results in decreased cholesterol biosynthetic process, in Lens, Crystalline, Cells, Cultured (PMID 34890705)
- [Simvastatin results in decreased cholesterol biosynthetic process] which results in decreased abundance of Cholesterol, in Lens, Crystalline, Cells, Cultured (PMID 34890705)
- carvacrol promotes the reaction [Simvastatin inhibits the reaction [Poloxamer results in decreased cholesterol homeostasis]], in Serum (PMID 29071762)
- carvacrol promotes the reaction [Simvastatin inhibits the reaction [[Poloxamer results in decreased cholesterol homeostasis] which results in increased abundance of Cholesterol]], in Serum (PMID 29071762)
- Simvastatin inhibits the reaction [Poloxamer results in decreased cholesterol homeostasis], in Serum (PMID 29071762)
- Simvastatin inhibits the reaction [[Poloxamer results in decreased cholesterol homeostasis] which results in increased abundance of Cholesterol], in Serum (PMID 29071762)
- Simvastatin inhibits the reaction [[Dietary Fats affects cholesterol metabolic process] which results in increased abundance of Cholesterol], in Liver (PMID 33383043, 39536891)
- Simvastatin inhibits the reaction [[Dietary Fats affects cholesterol metabolic process] which results in increased abundance of Cholesterol], in Plasma (PMID 33596472)
- Simvastatin inhibits the reaction [[Dietary Fats affects cholesterol metabolic process] which results in increased abundance of Cholesterol], in Serum (PMID 39536891)
- Simvastatin inhibits the reaction [[Dietary Fats affects cholesterol metabolic process] which results in increased abundance of Cholesterol, LDL], in Serum (PMID 39536891)
- Simvastatin affects detection of oxidative stress, in Liver (PMID 24486436)
- Simvastatin inhibits the reaction [Acetic Acid results in decreased glutathione biosynthetic process], in Colon (PMID 30408459)
- carvacrol promotes the reaction [Simvastatin inhibits the reaction [Poloxamer results in increased glutathione metabolic process]], in Liver (PMID 29071762)
- carvacrol promotes the reaction [Simvastatin inhibits the reaction [[Poloxamer results in increased glutathione metabolic process] which results in decreased abundance of Glutathione]], in Liver (PMID 29071762)
- Nitroarginine inhibits the reaction [Simvastatin inhibits the reaction [[Cyclophosphamide affects glutathione metabolic process] which results in decreased abundance of Glutathione]], in Heart (PMID 35762198)
- Simvastatin inhibits the reaction [[Cyclophosphamide affects glutathione metabolic process] which results in decreased abundance of Glutathione], in Heart (PMID 35762198)
- Simvastatin inhibits the reaction [Poloxamer results in increased glutathione metabolic process], in Liver (PMID 29071762)
- Simvastatin inhibits the reaction [[Poloxamer results in increased glutathione metabolic process] which results in decreased abundance of Glutathione], in Liver (PMID 29071762)
- Simvastatin inhibits the reaction [Diazepam results in decreased glutathione peroxidase activity], in Brain, Cerebellum (PMID 27111380)
- Simvastatin inhibits the reaction [Diazepam results in increased glutathione peroxidase activity], in Brain, Hippocampus (PMID 27111380)
- carvacrol promotes the reaction [Simvastatin inhibits the reaction [Poloxamer results in decreased high-density lipoprotein particle assembly]], in Serum (PMID 29071762)
- Simvastatin inhibits the reaction [Poloxamer results in decreased high-density lipoprotein particle assembly], in Serum (PMID 29071762)
- 1-propyl-8-(4-sulfophenyl)xanthine inhibits the reaction [Simvastatin inhibits the reaction [lipopolysaccharide, E coli O55-B5 results in increased inflammatory response]], in Lung (PMID 33774062)
- Simvastatin inhibits the reaction [Dietary Fats results in increased inflammatory response], in Liver (PMID 39536891)
- Simvastatin inhibits the reaction [lipopolysaccharide, E coli O55-B5 results in increased inflammatory response], in Lung (PMID 33774062)
- Simvastatin results in decreased leukocyte chemotaxis, in Kidney Glomerulus (PMID 10412745, 9808088)
- Simvastatin results in decreased leukocyte chemotaxis, in Leukocytes (PMID 15781755)
- Simvastatin inhibits the reaction [Cyclophosphamide results in increased leukocyte migration involved in inflammatory response], in Heart (PMID 35762198)
- Simvastatin inhibits the reaction [staphylococcal alpha-toxin results in increased leukocyte tethering or rolling], in Intestines, Microvessels (PMID 12379581)
- Nitroarginine inhibits the reaction [Simvastatin inhibits the reaction [[Cyclophosphamide affects lipid catabolic process] which results in increased abundance of Malondialdehyde]], in Heart (PMID 35762198)
- Simvastatin inhibits the reaction [Acetic Acid results in increased lipid catabolic process], in Colon (PMID 30408459)
- Simvastatin inhibits the reaction [[Cyclophosphamide affects lipid catabolic process] which results in increased abundance of Malondialdehyde], in Heart (PMID 35762198)
- Simvastatin inhibits the reaction [Diazepam results in increased lipid catabolic process], in Brain, Cerebellum (PMID 27111380)
- Simvastatin inhibits the reaction [Diazepam results in increased lipid catabolic process], in Brain, Hippocampus (PMID 27111380)
- Simvastatin inhibits the reaction [Diazepam results in increased lipid catabolic process], in Brain, Cerebral Cortex (PMID 27111380)
- Simvastatin inhibits the reaction [Dietary Fats results in increased lipid droplet formation], in Liver (PMID 39536891)
- carvacrol promotes the reaction [Simvastatin inhibits the reaction [Poloxamer results in increased lipid oxidation]], in Liver (PMID 29071762)
- carvacrol promotes the reaction [Simvastatin inhibits the reaction [[Poloxamer results in increased lipid oxidation] which results in increased abundance of Thiobarbituric Acid Reactive Substances]], in Liver (PMID 29071762)
- Simvastatin inhibits the reaction [Poloxamer results in increased lipid oxidation], in Liver (PMID 29071762)
- Simvastatin inhibits the reaction [[Poloxamer results in increased lipid oxidation] which results in increased abundance of Thiobarbituric Acid Reactive Substances], in Liver (PMID 29071762)
- Simvastatin affects maintenance of lens transparency, in Lens, Crystalline, Cells, Cultured (PMID 34890705)
- Simvastatin results in increased membrane lipid catabolic process, in Bone and Bones (PMID 20185263)
- farnesyl pyrophosphate inhibits the reaction [Simvastatin results in decreased monoatomic ion transport], in Basilar Artery, Muscle, Smooth, Vascular, Myocytes, Smooth Muscle, Cells, Cultured (PMID 20644009)
- geranylgeranyl pyrophosphate inhibits the reaction [Simvastatin results in decreased monoatomic ion transport], in Basilar Artery, Muscle, Smooth, Vascular, Myocytes, Smooth Muscle, Cells, Cultured (PMID 20644009)
- Mevalonic Acid inhibits the reaction [Simvastatin results in decreased monoatomic ion transport], in Basilar Artery, Muscle, Smooth, Vascular, Myocytes, Smooth Muscle, Cells, Cultured (PMID 20644009)
- Simvastatin results in decreased monoatomic ion transport, in Basilar Artery, Muscle, Smooth, Vascular, Myocytes, Smooth Muscle, Cells, Cultured (PMID 20644009)
- Simvastatin inhibits the reaction [Cyclophosphamide results in increased necrotic cell death], in Myocardium (PMID 35762198)
- Farnesol inhibits the reaction [Simvastatin results in increased negative regulation of cell population proliferation], in Arteries, Muscle, Smooth, Vascular, Cells, Cultured (PMID 8216498)
- geraniol inhibits the reaction [Simvastatin results in increased negative regulation of cell population proliferation], in Arteries, Muscle, Smooth, Vascular, Cells, Cultured (PMID 8216498)
- geranylgeraniol inhibits the reaction [Simvastatin results in increased negative regulation of cell population proliferation], in Arteries, Muscle, Smooth, Vascular, Cells, Cultured (PMID 8216498)
- geranylgeranyl pyrophosphate inhibits the reaction [Simvastatin results in increased negative regulation of cell population proliferation], in Achilles Tendon, Cells (PMID 26577051)
- Mevalonic Acid inhibits the reaction [Simvastatin results in increased negative regulation of cell population proliferation], in Arteries, Muscle, Smooth, Vascular, Cells, Cultured (PMID 8216498)
- Simvastatin results in increased negative regulation of cell population proliferation, in Achilles Tendon, Cells (PMID 26577051)
- Simvastatin results in increased negative regulation of cell population proliferation, in Arteries, Muscle, Smooth, Vascular, Cells, Cultured (PMID 8216498)
- Simvastatin results in increased negative regulation of cell population proliferation, in Neuroglia, Cell Line, Tumor (PMID 32668280)
- Simvastatin results in increased negative regulation of cholesterol biosynthetic process, in Arteries, Muscle, Smooth, Vascular, Cells, Cultured (PMID 8216498)
- carvacrol promotes the reaction [Simvastatin inhibits the reaction [Poloxamer results in increased negative regulation of low-density lipoprotein particle clearance]], in Serum (PMID 29071762)
- Simvastatin inhibits the reaction [Poloxamer results in increased negative regulation of low-density lipoprotein particle clearance], in Serum (PMID 29071762)
- Simvastatin results in increased positive regulation of apoptotic process, in Aorta, Muscle, Smooth, Vascular, Cells, Cultured (PMID 24449418)
- Simvastatin results in decreased positive regulation of cell size, in Myocytes, Cardiac (PMID 21124329)
- Simvastatin inhibits the reaction [Dietary Fats results in increased positive regulation of cell volume], in Hepatocytes (PMID 39536891)
- Simvastatin inhibits the reaction [3-Pyridinecarboxylic acid, 1,4-dihydro-2,6-dimethyl-5-nitro-4-(2-(trifluoromethyl)phenyl)-, Methyl ester results in increased positive regulation of cytosolic calcium ion concentration], in Muscle, Smooth, Vascular, Cells, Cultured (PMID 24449418)
- Simvastatin inhibits the reaction [Serotonin results in increased positive regulation of cytosolic calcium ion concentration], in Muscle, Smooth, Vascular, Cells, Cultured (PMID 24449418)
- Simvastatin inhibits the reaction [Poloxamer results in increased positive regulation of nitric oxide biosynthetic process], in Liver (PMID 29071762)
- Simvastatin inhibits the reaction [Phenylephrine results in increased positive regulation of vasoconstriction], in Aorta (PMID 24449418)
- Simvastatin inhibits the reaction [Diazepam results in increased protein oxidation], in Brain, Cerebellum (PMID 27111380)
- Simvastatin inhibits the reaction [Diazepam results in increased protein oxidation], in Brain, Cerebral Cortex (PMID 27111380)
- [Pioglitazone co-treated with Simvastatin] affects regulation of blood pressure, in Cardiovascular System (PMID 16405447)
- Simvastatin inhibits the reaction [[Semaxinib co-treated with Oxygen deficiency] results in increased regulation of blood pressure], in Pulmonary Artery (PMID 16698853)
- Simvastatin results in decreased regulation of blood pressure, in Cardiovascular System (PMID 19633453)
- Simvastatin results in increased regulation of cell cycle, in Achilles Tendon, Cells (PMID 26577051)
- Simvastatin inhibits the reaction [[Dietary Fats affects regulation of lipid metabolic process] which results in increased abundance of Cholesterol], in Serum (PMID 33262480)
- Simvastatin inhibits the reaction [[Dietary Fats affects regulation of lipid metabolic process] which results in increased abundance of Cholesterol, LDL], in Serum (PMID 33262480)
- Simvastatin inhibits the reaction [[Dietary Fats affects regulation of lipid metabolic process] which results in increased abundance of Triglycerides], in Serum (PMID 33262480)
- Simvastatin affects regulation of mitochondrial membrane potential, in Myocytes, Cardiac, Cell Line (PMID 25300705)
- farnesyl pyrophosphate inhibits the reaction [Simvastatin results in decreased regulation of monoatomic ion transmembrane transporter activity], in Basilar Artery, Muscle, Smooth, Vascular, Myocytes, Smooth Muscle, Cells, Cultured (PMID 20644009)
- geranylgeranyl pyrophosphate inhibits the reaction [Simvastatin results in decreased regulation of monoatomic ion transmembrane transporter activity], in Basilar Artery, Muscle, Smooth, Vascular, Myocytes, Smooth Muscle, Cells, Cultured (PMID 20644009)
- Mevalonic Acid inhibits the reaction [Simvastatin results in decreased regulation of monoatomic ion transmembrane transporter activity], in Basilar Artery, Muscle, Smooth, Vascular, Myocytes, Smooth Muscle, Cells, Cultured (PMID 20644009)
- Simvastatin results in decreased regulation of monoatomic ion transmembrane transporter activity, in Basilar Artery, Muscle, Smooth, Vascular, Myocytes, Smooth Muscle, Cells, Cultured (PMID 20644009)
- Simvastatin inhibits the reaction [Nitric Oxide deficiency results in increased regulation of organ growth], in Heart (PMID 12883323)
- geranylgeraniol inhibits the reaction [Simvastatin inhibits the reaction [3-Pyridinecarboxylic acid, 1,4-dihydro-2,6-dimethyl-5-nitro-4-(2-(trifluoromethyl)phenyl)-, Methyl ester results in increased regulation of vascular associated smooth muscle contraction]], in Aorta (PMID 24449418)
- Mevalonic Acid inhibits the reaction [Simvastatin inhibits the reaction [3-Pyridinecarboxylic acid, 1,4-dihydro-2,6-dimethyl-5-nitro-4-(2-(trifluoromethyl)phenyl)-, Methyl ester results in increased regulation of vascular associated smooth muscle contraction]], in Aorta (PMID 24449418)
- Simvastatin inhibits the reaction [3-Pyridinecarboxylic acid, 1,4-dihydro-2,6-dimethyl-5-nitro-4-(2-(trifluoromethyl)phenyl)-, Methyl ester results in increased regulation of vascular associated smooth muscle contraction], in Aorta (PMID 24449418)
- Simvastatin inhibits the reaction [Phenylephrine results in increased regulation of vascular associated smooth muscle contraction], in Aorta (PMID 24449418)
- Simvastatin results in decreased response to oxidative stress, in Heart Ventricles (PMID 15380679)
- Nitroarginine inhibits the reaction [Simvastatin inhibits the reaction [Cyclophosphamide results in decreased superoxide dismutase activity]], in Heart (PMID 35762198)
- Simvastatin inhibits the reaction [Acetic Acid results in decreased superoxide dismutase activity], in Colon (PMID 30408459)
- Simvastatin inhibits the reaction [Cyclophosphamide results in decreased superoxide dismutase activity], in Heart (PMID 35762198)
- Simvastatin inhibits the reaction [Diazepam results in decreased superoxide dismutase activity], in Brain, Cerebellum (PMID 27111380)
- Simvastatin inhibits the reaction [Diazepam results in decreased superoxide dismutase activity], in Brain, Hippocampus (PMID 27111380)
- Simvastatin inhibits the reaction [Diazepam results in decreased superoxide dismutase activity], in Brain, Cerebral Cortex (PMID 27111380)
- carvacrol promotes the reaction [Simvastatin inhibits the reaction [Poloxamer results in decreased triglyceride homeostasis]], in Serum (PMID 29071762)
- carvacrol promotes the reaction [Simvastatin inhibits the reaction [[Poloxamer results in decreased triglyceride homeostasis] which results in increased abundance of Triglycerides]], in Serum (PMID 29071762)
- Simvastatin inhibits the reaction [Poloxamer results in decreased triglyceride homeostasis], in Serum (PMID 29071762)
- Simvastatin inhibits the reaction [[Poloxamer results in decreased triglyceride homeostasis] which results in increased abundance of Triglycerides], in Serum (PMID 29071762)
- Simvastatin inhibits the reaction [[Dietary Fats affects triglyceride metabolic process] which results in increased abundance of Triglycerides], in Serum (PMID 33383043, 39536891)
- Simvastatin inhibits the reaction [[Dietary Fats affects triglyceride metabolic process] which results in increased abundance of Triglycerides], in Liver (PMID 33383043, 39536891)
- Simvastatin inhibits the reaction [[Dietary Fats affects triglyceride metabolic process] which results in increased abundance of Triglycerides], in Plasma (PMID 33596472)
- Simvastatin inhibits the reaction [Nitric Oxide deficiency inhibits the reaction [Acetylcholine results in increased vasodilation]], in Blood Vessels (PMID 12883323)
- Simvastatin promotes the reaction [Acetylcholine results in increased vasodilation], in Kidney (PMID 16290053)
